Causal activity model. Organism: Homo sapiens, Human alphaherpesvirus 1 strain 17.

1. protein-glutamine glutaminase activity, enabled by UL37 [PMID 27866900]
   input: RIGI [PMID 27866900]
   occurs in: host cell cytoplasm [PMID 20505007]
   part of: symbiont-mediated suppression of host cytoplasmic pattern recognition receptor signaling pathway [PMID 27866900]
   directly negatively regulates (-) step 2 (RIGI pattern recognition receptor activity) [PMID 27866900]
2. pattern recognition receptor activity, enabled by RIGI [PMID 19576794]
   occurs in: cytoplasm [PMID 21102435]
   part of: cytoplasmic pattern recognition receptor signaling pathway [PMID 19576794]
   directly positively regulates (+) step 3 (TRIM25 ubiquitin protein ligase activity) [PMID 19576794]
3. ubiquitin protein ligase activity, enabled by TRIM25 [PMID 16352599]
   input: RIGI [PMID 17392790]
   occurs in: cytoplasm [PMID 23950712]
   part of: cytoplasmic pattern recognition receptor signaling pathway [PMID 17392790]
   directly positively regulates (+) step 4 (MAVS signaling adaptor activity) [PMID 16352599]
4. signaling adaptor activity, enabled by MAVS [PMID 20451243]
   occurs in: mitochondrial membrane [PMID 20451243]
   part of: cytoplasmic pattern recognition receptor signaling pathway [PMID 16125763]

Gene products: MAVS, RIGI, TRIM25, UL37

Model: HHV1-UL37 inhibition of host RIG-I signaling via RIG-I deamidation (Human-Herpesvirus)